Exploring the regulatory mechanism of intestinal flora based on PD-1 receptor/ligand targeted cancer immunotherapy
Exploring the regulatory mechanism of intestinal flora based on PD-1 receptor/ligand targeted cancer immunotherapy. Xinran Gao, et al. Front Immunol. 2024;15:1359029. PMC11010636, F2

Intestinal flora increases the anti-PD-1 therapeutic effect by regulating immune cells. Akkermansia muciniphila accelerated the activity of CXCR3+CCR9+CD4+T cells, produced more IFN-γ. Bacteroidales inhibited the infiltration of B cells and T cells. Bifidobacterium and Olsenella produced metabolites inosine and increase the levels of interleukin-12 (IL-12), interferon γ (IFN-γ), TNF-a and interleukin-2 (IL-2). Bifidobacterium bifidum promotes the activation of T cells and B cells. Enterococcus faecium releases the metabolite SagA, produces NOD2 active polypeptide, and promotes the activation of B cells, T cells. Enterococcus hirae promotes tumor cell apoptosis, weakens the proliferation and migration of tumor cells, promotes the infiltration of T cells, B cells, promotes the activation of CD8+ T cells. Faecalibacterium promotes the activation of CD8+ T cells. Lactobacillus rhamnosus GG (LGG), induces IFN-β production, promotes CD8+ T cell activation via the cGAS/STING pathway in DC. Lactobacillus johnsonii enhances the immunotherapy effect through the metabolite hypoxanthine. Ruminococcaceae increases the number of effector T cells, induces the activation of effector CD4+ and CD8+ T cells, increases tumor CD8+ T cell infiltration.

Possible Homo sapiens genes, matched automatically to the figure's text: CCR9, CXCR3, CD4, CGAS, NOD2
